Relations of Homo sapiens MAGEF1 in Comparative Toxicogenomics Database, through Pathway Commons
Pathway Commons computed the links between genes from records about chemicals. Many just mean that two genes share a chemical or a treatment in the cited papers.

MAGEF1 is affected by 1-chloro-2,4-dinitrobenzene [PMID 17374397]; 4-(ethoxymethylene)-2-phenyloxazol-5-one [PMID 17374397]; CGP 52608 [PMID 28238834]; benzo[a]pyrene [PMID 27901495]; bisphenol A [PMID 31601247]; cisplatin [PMID 27594783]; cobalt dichloride [PMID 19320972]; copper(II) sulfate [PMID 19549813]; cyclosporin A [PMID 25562108]; diethylstilbestrol [PMID 36621641]; fulvestrant [PMID 31601247]; kojic acid [PMID 16595896]; menadione [PMID 20044591]; nickel sulfate [PMID 17374397]; paracetamol [PMID 21420995]; phenobarbital [PMID 19159669]; temozolomide [PMID 31758290]; urethane [PMID 28818685].
MAGEF1 is in a complex with RORA.